Class I MHC mediated antigen processing & presentation

Organism: Homo sapiens
Source: Reactome R-HSA-983169; GO: antigen processing and presentation of peptide antigen via MHC class I (GO:0002474)

Major histocompatibility complex (MHC) class I molecules play an important role in cell mediated immunity by reporting on intracellular events such as viral infection, the presence of intracellular bacteria or tumor-associated antigens. They bind peptide fragments of these proteins and presenting them to CD8+ T cells at the cell surface. This enables cytotoxic T cells to identify and eliminate cells that are synthesizing abnormal or foreign proteins. MHC class I is a trimeric complex composed of a polymorphic heavy chain (HC or alpha chain) and an invariable light chain, known as beta2-microglobulin (B2M) plus an 8-10 residue peptide ligand. Represented here are the events in the biosynthesis of MHC class I molecules, including generation of antigenic peptides by the ubiquitin/26S-proteasome system, delivery of these peptides to the endoplasmic reticulum (ER), loading of peptides to MHC class I molecules and display of MHC class I complexes on the cell surface.
References, PMID: 17055423, 18243674, 12495737, 17145306, 8717519, 18641646, 18926908

Parent pathway: Adaptive Immune System
Child pathways:
- Antigen processing: Ub, ATP-independent proteasomal degradation
- Antigen processing: Ubiquitination & Proteasome degradation
- Antigen processing-Cross presentation
- Antigen Presentation: Folding, assembly and peptide loading of class I MHC

Genes (sub-pathways included) (374): ADRM1, ANAPC1, ANAPC10, ANAPC11, ANAPC13, ANAPC2, ANAPC4, ANAPC5, ANAPC7, AREL1, ARIH2, ASB1, ASB10, ASB11, ASB12, ASB13, ASB14, ASB15, ASB16, ASB17, ASB18, ASB2, ASB3, ASB4, ASB5, ASB6, ASB7, ASB8, ASB9, ATG14, ATG7, B2M, BECN1, BLMH, BTBD1, BTBD6, BTK, BTRC, CALR, CANX, CBLB, CBLL2, CCNF, CD14, CD207, CD36, CDC16, CDC20, CDC23, CDC26, CDC27, CDC34, CHUK, CTSL, CTSS, CTSV, CUL1, CUL2, CUL3, CUL5, CUL7, CYBA, CYBB, DCAF1, DET1, DTX3L, DZIP3, ELOB, ELOC, ERAP1, ERAP2, FBXL12, FBXL13, FBXL14, FBXL15, FBXL16, FBXL18, FBXL19, FBXL20, FBXL21P, FBXL22, FBXL3, FBXL4, FBXL5, FBXL7, FBXL8, FBXO10, FBXO11, FBXO15, FBXO17, FBXO2, FBXO21, FBXO22, FBXO27, FBXO30, FBXO31, FBXO32, FBXO4, FBXO40, FBXO41, FBXO44, FBXO6, FBXO7, FBXO9, FBXW10, FBXW11, FBXW12, FBXW2, FBXW4, FBXW5, FBXW7, FBXW8, FBXW9, FCGR1A, FCGR1BP, FGA, FGB, FGG, FZR1, GAN, GLMN, HACE1, HECTD1, HECTD2, HECTD3, HECW2, HERC1, HERC2, HERC3, HERC4, HERC5, HERC6, HLA-A, HLA-B, HLA-C, HLA-E, HLA-F, HLA-G, HLA-H, HMGB1, HSPA5, HUWE1, IKBKB, IKBKG, ITCH, ITGAV, ITGB5, KBTBD13, KBTBD6, KBTBD7, KBTBD8, KCTD6, KCTD7, KEAP1, KLHL11, KLHL13, KLHL2, KLHL20, KLHL21, KLHL22, KLHL25, KLHL3, KLHL41, KLHL42, KLHL5, KLHL9, LMO7, LNPEP, LNX1, LONRF1, LRR1, LRRC41, LRSAM1, LTN1, LY96, MEX3C, MGRN1, MIB2, MKRN1, MRC1, MRC2, MYD88, MYLIP, NCF1, NCF2, NCF4, NEDD4, NEDD4L, NPEPPS, PDIA3, PIK3C3, PIK3R4, PJA1, PJA2, PRKN, PSMA1, PSMA2, PSMA3, PSMA4, PSMA5, PSMA6, PSMA7, PSMB1, PSMB10, PSMB2, PSMB3, PSMB4, PSMB5, PSMB6, PSMB7, PSMB8, PSMB9, PSMC1, PSMC2, PSMC3, PSMC4, PSMC5, PSMC6, PSMD1, PSMD11, PSMD12, PSMD13, PSMD14, PSMD2, PSMD3, PSMD6, PSMD7, PSMD8, PSME1, PSME2, RBBP6, RBCK1, RBX1, RCHY1, RLIM, RNF111, RNF114, RNF115, RNF123, RNF126, RNF130, RNF138, RNF14, RNF144B, RNF182, RNF19A, RNF19B, RNF213, RNF217, RNF220, RNF25, RNF34, RNF4, RNF41, RNF6, RNF7, RPS27A, S100A1, S100A8, S100A9, SAR1B, SEC13, SEC22B, SEC23A, SEC24A, SEC24B, SEC24C, SEC24D, SEC31A, SEC61A1, SEC61A2, SEC61B, SEC61G, SEM1, SH3RF1, SIAH1, SIAH2, SKP1, SKP2, SMURF1, SMURF2, SNAP23, SOCS1, SOCS3, SPSB1, SPSB2, SPSB4, STUB1, STX4, TAP1, TAP2, TAPBP, THOP1, TIRAP, TLR1, TLR2, TLR4, TLR6, TPP2, TRAF7, TRAIP, TRIM11, TRIM21, TRIM32, TRIM36, TRIM37, TRIM39, TRIM4, TRIM41, TRIM50, TRIM63, TRIM69, TRIM71, TRIM9, TRIP12, UBA1, UBA3, UBA5, UBA52, UBA6, UBA7, UBAC1, UBB, UBC, UBE2A, UBE2B, UBE2C, UBE2D1, UBE2D2, UBE2D3, UBE2D4, UBE2E1, UBE2E2, UBE2E3, UBE2F, UBE2G1, UBE2G2, UBE2H, UBE2J1, UBE2J2, UBE2K, UBE2L3, UBE2L6, UBE2M, UBE2N, UBE2O, UBE2Q1, UBE2Q2, UBE2R2, UBE2S, UBE2U, UBE2V1, UBE2V2, UBE2W, UBE2Z, UBE3A, UBE3B, UBE3C, UBE3D, UBE4A, UBOX5, UBR1, UBR2, UBR4, UFL1, UNKL, VAMP3, VAMP8, VHL, WSB1, WWP1, ZBTB16, ZNRF1, ZNRF2
Neisseria meningitidis MC58 genes: porB
Chlamydia trachomatis D/UW-3/CX genes: mip
Severe acute respiratory syndrome coronavirus 2 genes: 8